furan
Mus musculus, Comparative Toxicogenomics Database, MeSH C039281

Furan results in increased expression of mRNA:
- Abhd2, Abhd5, Acmsd, Acnat2, Adam32, Adamts1, Aebp2, Aen, Afp, Akr1c18, Amd2, Amn, Atf3, Atf4, Atp2b2, Atp6v0d2, Atp6v0e2, AV074028, Bax, Bco1, Birc5, Bmal1, Bmper, Brd2, Cabyr, Ca15, Ca2, Cbr1, Cbr3, Ccdc120, Ccng1, CES2, Ces2e, Cgref1, Chka, Cidec, Clec7a, Clock, Cnnm1, Col5a3, Csnk1g3, Cstf3, Cyb561, Cyp21a1, Cyp2a4, Cyp3a16, Cyp3a41b, Cyp51, Ddit4l, Ddx21, Desi2, Dido1, Dll1, Dnaja1, Dnajb4, Dppa5a, Dppa5b, Dusp6, Dusp8, Ect2, Enc1, Entpd5, Epas1, Ephx1, Esr1, Fabp12, Fam13b, Fam187b, Sack1g, Fbf1, Fgf21, Fndc3b, Fst, Gas6, Gclc, Gcnt2, Gdf15, Gdf9, Gnat1, Golm1, Grhl1, Gsta1, Gsta2, Gstp2, Gzmm, H1f2, H3c15, Hmgcr, Hmgcs1, Hmox1, Hsd3b4, Hsp90aa1, Hspa4l, Hsph1, Id1, Ifi27l2b, Igfbp1, Ikbkg, Inhbe, Insc, Insig1, Isyna1, Itih5, Jun, Keg1, Kif20a, Klhl25, Kpna1, Lcn2, Lonrf3, Lrrc24, Ltb4r1, Ly6c1, Ly6d, Lysmd2, Mal2, Mcm6, Mob3b, Mogat2, Morf4l2, Mtnr1a, Mup20, Myc, Nat8f5, Nop58, Nqo1, Nrg1, Odc1, Osgin1, Otud7b, Pdgfa, Phlda3, Pigp, Plxnb1, Pnp2, Pnpla3, Ppl, Ppp1r10, Ppp1r1b, Prom1, Prom2, Rassf1, Rbp1, Rcan1, Rnd2, Rps8, Saa1, Samd4, Sebox, Serpina7 (PMID 24183702)
- Serpina9, Sesn2, Sftpa1, Shld2, Slc10a2, Slc17a1, Slc22a27, Slc23a3, Slc30a10, Slc35d2, Slc41a2, Smoc2, Sowahb, Spon2, Spred1, Sqle, Srrm4, Srxn1, Stard4, Stmn1, Tchh, Tff3, Tfrc, Tgm1, Tle1, Tmem62, Tnfrsf10b, Tnfrsf12a, Tomm40l, Treh, Trmt61a, Trp53inp1, Tsku, Ttc39a, Tuba1b, Tuba1c, Tuba4a, Tubb2a, Tubb2a-ps2, Tubb4b, Tubb4b-ps1, Tubb6, Txnrd1, Ubox5, Ubqln1, Ugdh, Ugt1a6a, Ugt2b35, Zfp750, Zfp809, Zmat3, Zpr1 (PMID 24183702)
- Ccl4, Ccnd1, Cdkn1a, Chaf1a, Chek1, Chek2, Cxcl10, Cyp2a5, Cyp4a10, Cyp4a14, Gstm1, Gstm3, Hspa8, Hspb1, Lig1, Nfkbia, Pole, Polk, Rad51b, Rad51c, Xrcc1 (PMID 20194422)
- Ces2c, Mir106b, Mir146b, Mir17, Mir203b, Mir20a, Mir26b, Mir3073a, Mir3073b, Mir324, Mir34a, Mir421, Mir744 (PMID 37517673)
- Ddit3, Hspa5, Il18, Il1b, Il6, Tnf (PMID 34450210)
- Nr0b2 (PMID 32251705)

Furan results in decreased expression of mRNA:
- Acacb, Adam11, Adrb3, Ahnak, Aifm3, Apol7b, Arl4d, Bbs10, Bik, Bmf, Capn3, Chac1, Cox7a1, Cpsf4l, Csad, Cyp2g1, Dclk3, Dipk1a, Dnajb11, Elac1, Elovl3, Emp2, Evc, Fabp3, Fbxo21, Fbxo31, Fibin, Fzd8, Gpcpd1, Hdac11, Herc6, Inpp5e, Kcnk10, Kifc2, Klhl17, Klhl29, Lrit1, Lrtm1, Morn1, Mtif3, Neat1, Nrbp2, Nrp2, Nudt16, Nxpe2, Olfml1, Pcp4l1, Pcsk4, Phyhd1, Plekhg5, Ppp1r3g, Ptk2b, Rab3a, Rad51b, Rfx4, Rfxank, Rgs16, Rnd1, Scai, Scnn1a, Sdr9c7, Serpinb1a, Slc13a2, Slc23a2, Slc2a5, Slco2b1, Smad9, Smim1, Snora47, Snx21, Sorbs3, Stat5b, Sts, Sucnr1, Sult1c2, Sult3a1, Sun3, Syt3, Tle2, Tlr12, Tlr5, Tnfaip8l1, Tnfsf10, Trib3, Unc93a, Usf2, Xlr3b, Ypel3, Zfp467, Zfp760 (PMID 24183702)
- Mir100, Mir10a, Mir125a, Mir145a, Mir183, Mir192, Mir1948, Mir221, Mir3071, Mir30c-1, Mir362, Mir378c, Mir378d, Mir501, Mir532, Mir671, Mir676, Mir96, Mir99a, Mir99b (PMID 37517673)
- Cyp2c29, Egr1, Ephx2, Il18, Il1a, Il1b, Ung (PMID 20194422)
- Cat, Sod1 (PMID 34450210)
- Cyp7a1 (PMID 32251705)

Furan results in increased expression of protein:
- Cyp2e1, Ddit3, Hspa5, Il18, Il1b, Nlrp3, Pycard, Traf2, Xbp1 (PMID 34450210)

Furan results in increased phosphorylation of protein:
- Ern1, Map3k5, Mapk1, Mapk3, Mapk8, Nfkbia, Rela (PMID 34450210)

Furan results in increased cleavage of protein:
- Casp1, Casp12 (PMID 34450210)

Furan results in increased activity of protein:
- Ldha (PMID 37488932)
- Nfe2l2 (PMID 30203046)

Furan results in decreased expression of protein:
- Ocln, Tjp1 (PMID 32251705)

Furan results in decreased activity of protein:
- Cat (PMID 34450210)

Furan affects the expression of mRNA:
- Nr1h4 (PMID 32251705)

Interactions in context:
- [furan co-treated with rhodioloside] results in increased expression of ABCB11 mRNA (PMID 32251705)
- [Bromodeoxyuridine co-treated with furan] affects the expression of ARHGEF26 mRNA (PMID 24910943)
- [Bromodeoxyuridine co-treated with furan] results in increased expression of BAX mRNA (PMID 24910943)
- [Bromodeoxyuridine co-treated with furan] results in increased expression of BIRC5 mRNA (PMID 24910943)
- rhodioloside inhibits the reaction [furan results in increased cleavage of CASP1 protein] (PMID 34450210)
- rhodioloside inhibits the reaction [furan results in increased cleavage of CASP12 protein] (PMID 34450210)
- rhodioloside inhibits the reaction [furan results in decreased activity of CAT protein] (PMID 34450210)
- rhodioloside inhibits the reaction [furan results in decreased expression of CAT mRNA] (PMID 34450210)
- [Bromodeoxyuridine co-treated with furan] results in increased expression of CDKN1A mRNA (PMID 24910943)
- [Bromodeoxyuridine co-treated with furan] affects the expression of CES2B mRNA (PMID 24910943)
- [Bromodeoxyuridine co-treated with furan] affects the expression of CES2C mRNA (PMID 24910943)
- rhodioloside inhibits the reaction [furan results in increased expression of CYP2E1 protein] (PMID 34450210)
- rhodioloside inhibits the reaction [furan results in decreased expression of CYP7A1 mRNA] (PMID 32251705)
- rhodioloside inhibits the reaction [furan results in increased expression of DDIT3 mRNA] (PMID 34450210)
- rhodioloside inhibits the reaction [furan results in increased expression of DDIT3 protein] (PMID 34450210)
- [Bromodeoxyuridine co-treated with furan] affects the expression of DNASE1 mRNA (PMID 24910943)
- [Bromodeoxyuridine co-treated with furan] results in increased expression of DUSP6 mRNA (PMID 24910943)
- [Bromodeoxyuridine co-treated with furan] results in increased expression of DUSP8 mRNA (PMID 24910943)
- rhodioloside inhibits the reaction [furan results in increased phosphorylation of ERN1 protein] (PMID 34450210)
- [furan co-treated with rhodioloside] results in increased expression of FGF15 mRNA (PMID 32251705)
- [Bromodeoxyuridine co-treated with furan] results in increased expression of GCLC mRNA (PMID 24910943)
- [Bromodeoxyuridine co-treated with furan] results in increased expression of GDF15 mRNA (PMID 24910943)
- [Bromodeoxyuridine co-treated with furan] results in increased expression of GSTA1 mRNA (PMID 24910943)
- [Bromodeoxyuridine co-treated with furan] affects the expression of HMGCR mRNA (PMID 24910943)
- [Bromodeoxyuridine co-treated with furan] results in increased expression of HMOX1 mRNA (PMID 24910943)
- rhodioloside inhibits the reaction [furan results in increased expression of HSPA5 mRNA] (PMID 34450210)
- rhodioloside inhibits the reaction [furan results in increased expression of HSPA5 protein] (PMID 34450210)
- rhodioloside inhibits the reaction [furan results in increased expression of IL18 mRNA] (PMID 34450210)
- rhodioloside inhibits the reaction [furan results in increased expression of IL18 protein] (PMID 34450210)
- rhodioloside inhibits the reaction [furan results in increased expression of IL1B mRNA] (PMID 34450210)
- rhodioloside inhibits the reaction [furan results in increased expression of IL1B protein] (PMID 34450210)
- rhodioloside inhibits the reaction [furan results in increased expression of IL6 mRNA] (PMID 34450210)
- [Bromodeoxyuridine co-treated with furan] results in increased expression of JUN mRNA (PMID 24910943)
- [Bromodeoxyuridine co-treated with furan] affects the expression of KEG1 mRNA (PMID 24910943)
- furan results in increased expression of and results in increased activity of LDHA protein (PMID 37488932)
- rhodioloside inhibits the reaction [furan results in increased phosphorylation of MAP3K5 protein] (PMID 34450210)
- rhodioloside inhibits the reaction [furan results in increased phosphorylation of MAPK1 protein] (PMID 34450210)
- rhodioloside inhibits the reaction [furan results in increased phosphorylation of MAPK3 protein] (PMID 34450210)
- rhodioloside inhibits the reaction [furan results in increased phosphorylation of MAPK8 protein] (PMID 34450210)
- [Bromodeoxyuridine co-treated with furan] affects the expression of MOGAT2 mRNA (PMID 24910943)
- [Bromodeoxyuridine co-treated with furan] results in increased expression of MYC mRNA (PMID 24910943)
- rhodioloside inhibits the reaction [furan results in increased phosphorylation of NFKBIA protein] (PMID 34450210)
- rhodioloside inhibits the reaction [furan results in increased expression of NLRP3 protein] (PMID 34450210)
- [Bromodeoxyuridine co-treated with furan] results in increased expression of NQO1 mRNA (PMID 24910943)
- rhodioloside inhibits the reaction [furan results in increased expression of NR0B2 mRNA] (PMID 32251705)
- rhodioloside affects the reaction [furan affects the expression of NR1H4 mRNA] (PMID 32251705)
- rhodioloside affects the reaction [furan results in decreased expression of OCLN protein] (PMID 32251705)
- [Bromodeoxyuridine co-treated with furan] affects the expression of P2RY1 mRNA (PMID 24910943)
- rhodioloside inhibits the reaction [furan results in increased expression of PYCARD protein] (PMID 34450210)
- rhodioloside inhibits the reaction [furan results in increased phosphorylation of RELA protein] (PMID 34450210)
- [Bromodeoxyuridine co-treated with furan] affects the expression of SCGB1C1 mRNA (PMID 24910943)
- [Bromodeoxyuridine co-treated with furan] affects the expression of SLC17A8 mRNA (PMID 24910943)
- rhodioloside inhibits the reaction [furan results in decreased expression of SOD1 mRNA] (PMID 34450210)
- [Bromodeoxyuridine co-treated with furan] results in increased expression of SRXN1 mRNA (PMID 24910943)
- [Bromodeoxyuridine co-treated with furan] results in increased expression of STMN1 mRNA (PMID 24910943)
- rhodioloside inhibits the reaction [furan results in decreased expression of TJP1 protein] (PMID 32251705)
- rhodioloside inhibits the reaction [furan results in increased expression of TNF mRNA] (PMID 34450210)
- [Bromodeoxyuridine co-treated with furan] results in increased expression of TNFRSF10B mRNA (PMID 24910943)
- [Bromodeoxyuridine co-treated with furan] results in increased expression of TNFRSF12A mRNA (PMID 24910943)
- rhodioloside inhibits the reaction [furan results in increased expression of TRAF2 protein] (PMID 34450210)
- [Bromodeoxyuridine co-treated with furan] results in increased expression of TUBB2A mRNA (PMID 24910943)
- [Bromodeoxyuridine co-treated with furan] results in increased expression of TXNRD1 mRNA (PMID 24910943)
- rhodioloside inhibits the reaction [furan results in increased expression of XBP1 protein] (PMID 34450210)

Effects on cell and tissue processes:
- furan affects cellular response to toxic substance, in Liver (PMID 24183702)
- furan affects deoxycytidine metabolic process, in Liver (PMID 34450210)
- [furan affects deoxycytidine metabolic process] which results in decreased abundance of Deoxycytidine, in Liver (PMID 34450210)
- rhodioloside inhibits the reaction [[furan affects deoxycytidine metabolic process] which results in decreased abundance of Deoxycytidine], in Liver (PMID 34450210)
- furan affects deoxyguanosine metabolic process, in Liver (PMID 34450210)
- [furan affects deoxyguanosine metabolic process] which results in decreased abundance of Deoxyguanosine, in Liver (PMID 34450210)
- rhodioloside inhibits the reaction [[furan affects deoxyguanosine metabolic process] which results in decreased abundance of Deoxyguanosine], in Liver (PMID 34450210)
- furan affects glutamate metabolic process, in Liver (PMID 34450210)
- [furan affects glutamate metabolic process] which results in increased abundance of Glutamic Acid, in Liver (PMID 34450210)
- rhodioloside inhibits the reaction [[furan affects glutamate metabolic process] which results in increased abundance of Glutamic Acid], in Liver (PMID 34450210)
- furan affects glutathione metabolic process, in Liver (PMID 34450210)
- [furan affects glutathione metabolic process] which results in decreased abundance of Glutathione, in Liver (PMID 34450210)
- rhodioloside inhibits the reaction [[furan affects glutathione metabolic process] which results in decreased abundance of Glutathione], in Liver (PMID 34450210)
- furan results in increased inflammatory response, in Liver (PMID 34450210)
- rhodioloside inhibits the reaction [furan results in increased inflammatory response], in Liver (PMID 34450210)
- furan affects lipid catabolic process, in Liver (PMID 34450210)
- [furan affects lipid catabolic process] which results in increased abundance of Malondialdehyde, in Liver (PMID 34450210)
- rhodioloside inhibits the reaction [[furan affects lipid catabolic process] which results in increased abundance of Malondialdehyde], in Liver (PMID 34450210)
- furan affects MAPK cascade, in Liver (PMID 24183702)
- furan results in increased micronucleus organization, in Leydig Cells (PMID 37488932)
- furan results in increased negative regulation of cell growth, in Leydig Cells (PMID 37488932)
- furan results in increased negative regulation of cell population proliferation, in Leydig Cells (PMID 37488932)
- furan results in increased positive regulation of apoptotic process, in Leydig Cells (PMID 37488932)
- furan affects positive regulation of cell population proliferation, in Liver (PMID 24183702)
- furan results in increased positive regulation of intrinsic apoptotic signaling pathway in response to DNA damage, in Leydig Cells (PMID 37488932)
- furan affects regulation of response to DNA damage stimulus, in Leydig Cells (PMID 37488932)
- furan affects stress-activated protein kinase signaling cascade, in Liver (PMID 24183702)
- furan results in decreased superoxide dismutase activity, in Liver (PMID 34450210)
- rhodioloside inhibits the reaction [furan results in decreased superoxide dismutase activity], in Liver (PMID 34450210)
- furan affects tumor necrosis factor-mediated signaling pathway, in Liver (PMID 24183702)
- furan affects xenobiotic metabolic process, in Liver (PMID 32251705)
- [furan affects xenobiotic metabolic process] which results in decreased abundance of 2-Aminoadipic Acid, in Liver (PMID 32251705)
- [furan affects xenobiotic metabolic process] which results in decreased abundance of 2'-deoxyguanosine 5'-phosphate, in Liver (PMID 32251705)
- [furan affects xenobiotic metabolic process] which results in decreased abundance of 5'-methylthioadenosine, in Liver (PMID 32251705)
- [furan affects xenobiotic metabolic process] which results in decreased abundance of Acetoin, in Liver (PMID 32251705)
- [furan affects xenobiotic metabolic process] which results in decreased abundance of Adenosine Diphosphate Ribose, in Liver (PMID 32251705)
- [furan affects xenobiotic metabolic process] which results in decreased abundance of Citrulline, in Liver (PMID 32251705)
- [furan affects xenobiotic metabolic process] which results in decreased abundance of Cytidine, in Liver (PMID 32251705)
- [furan affects xenobiotic metabolic process] which results in decreased abundance of Cytidine Diphosphate Choline, in Liver (PMID 32251705)
- [furan affects xenobiotic metabolic process] which results in decreased abundance of glycerophosphoethanolamine, in Liver (PMID 32251705)
- [furan affects xenobiotic metabolic process] which results in decreased abundance of Glycocholic Acid, in Liver (PMID 32251705)
- [furan affects xenobiotic metabolic process] which results in decreased abundance of Guanosine, in Liver (PMID 32251705)
- [furan affects xenobiotic metabolic process] which results in decreased abundance of maltopentaose, in Liver (PMID 32251705)
- [furan affects xenobiotic metabolic process] which results in decreased abundance of maltotriose, in Liver (PMID 32251705)
- [furan affects xenobiotic metabolic process] which results in decreased abundance of NAD, in Liver (PMID 32251705)
- [furan affects xenobiotic metabolic process] which results in decreased abundance of N-isovalerylglycine, in Liver (PMID 32251705)
- [furan affects xenobiotic metabolic process] which results in decreased abundance of Riboflavin, in Liver (PMID 32251705)
- [furan affects xenobiotic metabolic process] which results in decreased abundance of saccharopine, in Liver (PMID 32251705)
- [furan affects xenobiotic metabolic process] which results in decreased abundance of stachyose, in Liver (PMID 32251705)
- [furan affects xenobiotic metabolic process] which results in decreased abundance of Taurocholic Acid, in Liver (PMID 32251705)
- [furan affects xenobiotic metabolic process] which results in decreased abundance of Taurodeoxycholic Acid, in Liver (PMID 32251705)
- [furan affects xenobiotic metabolic process] which results in decreased abundance of Theobromine, in Liver (PMID 32251705)
- [furan affects xenobiotic metabolic process] which results in decreased abundance of tremortin, in Liver (PMID 32251705)
- [furan affects xenobiotic metabolic process] which results in increased abundance of Adenosine Triphosphate, in Liver (PMID 32251705)
- [furan affects xenobiotic metabolic process] which results in increased abundance of Ethylmorphine, in Liver (PMID 32251705)
- [furan affects xenobiotic metabolic process] which results in increased abundance of Glucose, in Liver (PMID 32251705)
- [furan affects xenobiotic metabolic process] which results in increased abundance of linoleoyl ethanolamide, in Liver (PMID 32251705)
- [furan affects xenobiotic metabolic process] which results in increased abundance of N-acetylaspartate, in Liver (PMID 32251705)
- [furan affects xenobiotic metabolic process] which results in increased abundance of Sphingomyelins, in Liver (PMID 32251705)
- [furan affects xenobiotic metabolic process] which results in increased abundance of Taurine, in Liver (PMID 32251705)
- rhodioloside affects the reaction [[furan affects xenobiotic metabolic process] which results in increased abundance of Ethylmorphine], in Liver (PMID 32251705)
- rhodioloside inhibits the reaction [[furan affects xenobiotic metabolic process] which results in decreased abundance of 2'-deoxyguanosine 5'-phosphate], in Liver (PMID 32251705)
- rhodioloside inhibits the reaction [[furan affects xenobiotic metabolic process] which results in decreased abundance of 5'-methylthioadenosine], in Liver (PMID 32251705)
- rhodioloside inhibits the reaction [[furan affects xenobiotic metabolic process] which results in decreased abundance of Adenosine Diphosphate Ribose], in Liver (PMID 32251705)
- rhodioloside inhibits the reaction [[furan affects xenobiotic metabolic process] which results in decreased abundance of Cytidine], in Liver (PMID 32251705)
- rhodioloside inhibits the reaction [[furan affects xenobiotic metabolic process] which results in decreased abundance of Cytidine Diphosphate Choline], in Liver (PMID 32251705)
- rhodioloside inhibits the reaction [[furan affects xenobiotic metabolic process] which results in decreased abundance of glycerophosphoethanolamine], in Liver (PMID 32251705)
- rhodioloside inhibits the reaction [[furan affects xenobiotic metabolic process] which results in decreased abundance of Glycocholic Acid], in Liver (PMID 32251705)
- rhodioloside inhibits the reaction [[furan affects xenobiotic metabolic process] which results in decreased abundance of maltopentaose], in Liver (PMID 32251705)
- rhodioloside inhibits the reaction [[furan affects xenobiotic metabolic process] which results in decreased abundance of maltotriose], in Liver (PMID 32251705)
- rhodioloside inhibits the reaction [[furan affects xenobiotic metabolic process] which results in decreased abundance of NAD], in Liver (PMID 32251705)
- rhodioloside inhibits the reaction [[furan affects xenobiotic metabolic process] which results in decreased abundance of N-isovalerylglycine], in Liver (PMID 32251705)
- rhodioloside inhibits the reaction [[furan affects xenobiotic metabolic process] which results in decreased abundance of saccharopine], in Liver (PMID 32251705)
- rhodioloside inhibits the reaction [[furan affects xenobiotic metabolic process] which results in decreased abundance of stachyose], in Liver (PMID 32251705)
- rhodioloside inhibits the reaction [[furan affects xenobiotic metabolic process] which results in decreased abundance of Taurocholic Acid], in Liver (PMID 32251705)
- rhodioloside inhibits the reaction [[furan affects xenobiotic metabolic process] which results in decreased abundance of Taurodeoxycholic Acid], in Liver (PMID 32251705)
- rhodioloside inhibits the reaction [[furan affects xenobiotic metabolic process] which results in decreased abundance of Theobromine], in Liver (PMID 32251705)
- rhodioloside inhibits the reaction [[furan affects xenobiotic metabolic process] which results in increased abundance of Adenosine Triphosphate], in Liver (PMID 32251705)
- rhodioloside inhibits the reaction [[furan affects xenobiotic metabolic process] which results in increased abundance of Glucose], in Liver (PMID 32251705)
- rhodioloside inhibits the reaction [[furan affects xenobiotic metabolic process] which results in increased abundance of linoleoyl ethanolamide], in Liver (PMID 32251705)
- rhodioloside inhibits the reaction [[furan affects xenobiotic metabolic process] which results in increased abundance of Taurine], in Liver (PMID 32251705)
